Causal activity model. Organism: Danio rerio.

1. activity of hoxa13a [genetic interaction, mutant phenotype: PMID 27533041]
   is causally upstream of or within step 2 (fin development) [genetic interaction, mutant phenotype: PMID 27533041]
2. fin development
   results in development of: lepidotrichium [PMID 27533041]
3. activity of hoxa13b [genetic interaction, mutant phenotype: PMID 27533041]
   is causally upstream of or within step 4 (fin development) [genetic interaction, mutant phenotype: PMID 27533041]
4. fin development
   results in development of: lepidotrichium [PMID 27533041]

Gene products: hoxa13a, hoxa13b

Model: ZDB-PUB-160818-2 Hox13 and fin ray development